Hypothetical model to illustrate activation of the complement system, inflammation and coagulation following SARS-CoV-2 infection
Does the Lectin Complement Pathway Link Kawasaki Disease and SARS-CoV-2?. Anastasia Polycarpou, et al. Front Immunol. 2020;11:604512. PMC7874141, F1

Hypothetical model to illustrate activation of the complement system, inflammation and coagulation following SARS-CoV-2 infection. Virus enters the circulation from the lung alveolar space. Carbohydrate structures in the viral envelope are detected by circulating lectins (e.g. collectin-11 and mannan-binding lectin, MBL). Enzymes bound to collectins (known as MBL-associated serine proteases or MASPs) lead to the cleavage of complement C3 (directly or via C4 and C2) followed by C5 to generate biologically activate fragments (C3a, C3b, C5a and C5b) and membrane attack complex (C5b-9). Membrane damage caused by the actions of C5a and C5b-9 and inflammatory cell infiltration on the blood vessel wall promotes clot (thrombus) formation by the coagulation pathway, while in addition, lectin-MASP complexes can directly activate the coagulation cascade. Reports of microscopic tissue examination in cases of COVID-19 show evidence of small and medium size vessel injury (vasculitis) and thrombus formation in the presence of SARS-CoV-2, MBL, MASP, C3b and C5b-9, suggesting a causal relationship as depicted. Mo, Monocyte; MΦ, macrophage; PMN, polymorphonuclear neutrophil; RBC, Erythrocyte.

Automatic matches of the figure's words to Homo sapiens gene names (unchecked): C2, C3, C5
